PPIC (peptidylprolyl isomerase C (cyclophilin C))
Signalling relations curated in SPIKE. Organism: Homo sapiens.

Interacts with: UBQLN4 (IP) [PMID 16713569]